A KEGG ortholog group

## Functional classification
  KEGG Orthology (KO) > Brite Hierarchies > Protein families: genetic information processing > Transcription factors
  KEGG Orthology (KO) > Brite Hierarchies > Protein families: genetic information processing > Mitochondrial biogenesis
  KEGG Orthology (KO) > Brite Hierarchies > Protein families: signaling and cellular processes > Nuclear receptors
  Transcription factors > Eukaryotic type > Zinc finger > Cys4 estrogen receptor-like
  Mitochondrial biogenesis > Mitochondrial quality control factors > Regulator of mitochondrial biogenesis > Other regulator of mitochondrial biogenesis
  Nuclear receptors > 3. Estrogen like > 3B. Estrogen-related receptor

This ortholog is estrogen-related receptor gamma.
KEGG ortholog K08554
Symbol: NR3B3, ESRRG

## Genes in model organisms
  Homo sapiens (human): ESRRG
  Mus musculus (house mouse): Esrrg
  Rattus norvegicus (rat): Esrrg
  Danio rerio (zebrafish): esrrga, esrrgb, esrrd

## References
  Chen F et al. Identification of two hERR2-related novel nuclear receptors utilizing bioinformatics and inverse PCR. Gene 228:101-9 (1999) doi:10.1016/s0378-1119(98)00619-2
